Caption: Differential expressed genes predicted to be involved in the ‘sulfur metabolism’ pathway. Each red block means one DEG which had increased expression
Paper: Transcriptomic analysis of Pak Choi under acute ozone exposure revealed regulatory mechanism against ozone stress. Lu Zhang, et al. BMC Plant Biol. 2017;17:236. PMC5721698, F5
Pathway figure: Differential expressed genes predicted to be involved in the ‘sulfur metabolism’ pathway
